a 1-acyl-sn-glycero-3-phosphoethanolamine + octanoyl-CoA = 1-acyl-2-octanoyl-sn-glycero-3-phosphoethanolamine + CoA
Rhea reaction RHEA:37775

Left side:
- a 1-acyl-sn-glycero-3-phosphoethanolamine [1-acyl-sn-glycero-3-phosphoethanolamine zwitterion]: CHEBI:64381; formula C6H13NO7PR, charge 0; SMILES [1*]C(=O)OC[C@@H](O)COP(=O)([O-])OCC[NH3+]
- octanoyl-CoA [octanoyl-CoA(4−)]: CHEBI:57386; formula C29H46N7O17P3S, charge -4; SMILES CCCCCCCC(=O)SCCNC(=O)CCNC(=O)[C@H](O)C(C)(C)COP(=O)([O-])OP(=O)([O-])OC[C@H]1O[C@@H](n2cnc3c(N)ncnc32)[C@H](O)[C@@H]1OP(=O)([O-])[O-]
Right side:
- 1-acyl-2-octanoyl-sn-glycero-3-phosphoethanolamine [1-acyl-2-octanoyl-sn-glycero-3-phosphoethanolamine zwitterion]: CHEBI:75263; formula C14H27NO8PR, charge 0; SMILES *C(=O)OC[C@H](COP(=O)([O-])OCC[NH3+])OC(=O)CCCCCCC
- CoA [coenzyme A(4−)]: CHEBI:57287; formula C21H32N7O16P3S, charge -4; SMILES CC(C)(COP(=O)([O-])OP(=O)([O-])OC[C@H]1O[C@@H](n2cnc3c(N)ncnc32)[C@H](O)[C@@H]1OP(=O)([O-])[O-])[C@@H](O)C(=O)NCCC(=O)NCCS
Reaction SMILES (left to right): CCCCCCCC(=O)SCCNC(=O)CCNC(=O)[C@H](O)C(C)(C)COP(=O)([O-])OP(=O)([O-])OC[C@H]1O[C@@H](N2C=NC3=C2N=CN=C3N)[C@H](O)[C@@H]1OP(=O)([O-])[O-].[1*]C(=O)OC[C@@H](O)COP(=O)([O-])OCC[NH3+]>>*C(=O)OC[C@H](COP(=O)([O-])OCC[NH3+])OC(=O)CCCCCCC.CC(C)(COP(=O)([O-])OP(=O)([O-])OC[C@H]1O[C@@H](N2C=NC3=C2N=CN=C3N)[C@H](O)[C@@H]1OP(=O)([O-])[O-])[C@@H](O)C(=O)NCCC(=O)NCCS
Status: approved, chemically balanced.
Gene Ontology function: GO:0106262 1-acylglycerophosphoethanolamine O-acyltransferase activity
Specific form of: a 1-acyl-sn-glycero-3-phosphoethanolamine + an acyl-CoA = a 1,2-diacyl-sn-glycero-3-phosphoethanolamine + CoA (RHEA:32995)

Enzymes curated in Swiss-Prot (2 proteins, 2 organisms):
- Homo sapiens (Human): LPCAT4, Lysophospholipid acyltransferase LPCAT4 (Q643R3; physiological direction left-to-right; experimental; PMID:18458083)
- Mus musculus (Mouse): Lpcat4, Lysophospholipid acyltransferase LPCAT4 (Q6NVG1; physiological direction left-to-right; by similarity)

Literature: PMID:18458083
